Pathway figure: Iron metabolic pathways in the processes of sponge plasticity
Paper: Iron metabolic pathways in the processes of sponge plasticity. Alexander D. Finoshin, et al. PLoS One. 2020;15(2):e0228722. PMC7034838, F3
Text mining of the figure suggests these Homo sapiens genes: ALAD, ADGB, FLT4, FECH, NGB, UROS, PPOX, UROD, CPOX

Caption: . The predicted heme biosynthesis pathway in sponges (modified from []).
